3-beta-hydroxyandrost-5-en-17-one 3-sulfate (cpd22427) in ModelSEED biochemistry

formula C19H27O5S, charge -1, mass 370.0; SMILES C[C@]12CC[C@H](OS(=O)(=O)[O-])CC1=CC[C@@H]1[C@@H]2CC[C@]2(C)C(=O)CC[C@@H]12; InChIKey CZWCKYRVOZZJNM-USOAJAOKSA-M

MetaCyc BETA-HYDROXYANDROST-5-EN-17-ONE-3-SULFAT

Formed in:
- 3-phosphoadenylylsulfate + DHA <=> Adenosine 3-5-bisphosphate + H+ + 3-beta-hydroxyandrost-5-en-17-one 3-sulfate (rxn59480)
Consumed in:
- H2O + 3-beta-hydroxyandrost-5-en-17-one 3-sulfate => Sulfate + H+ + DHA (rxn27223, EC 3.1.6.2)